Organism: Vesicomyosocius okutanii subsp. Calyptogena okutanii (strain HA)

Member: Thymidylate synthase, gene thyA (COSY_0568), UniProt A5CWK3, EC 2.1.1.45
  dUMP + (6R)-5,10-methylene-5,6,7,8-tetrahydrofolate = 7,8-dihydrofolate + dTMP [RHEA:12104]
  Location: Cytoplasm
  Function: Catalyzes the reductive methylation of 2'-deoxyuridine-5'-monophosphate (dUMP) to 2'-deoxythymidine-5'-monophosphate (dTMP) while utilizing 5,10-methylenetetrahydrofolate (mTHF) as the methyl donor and reductant in the reaction, yielding dihydrofolate (DHF) as a by-product. This enzymatic reaction provides an intracellular de novo source of dTMP, an essential precursor for DNA biosynthesis.
  Evidence for the pathway: by sequence model

Pathway: dTTP biosynthesis (pyrimidine metabolism) in Vesicomyosocius okutanii subsp. Calyptogena okutanii (strain HA).
